SAMD3 (Homo sapiens): relations recorded in Comparative Toxicogenomics Database
Pathway Commons computed the links between genes from records about chemicals. Many just mean that two genes share a chemical or a treatment in the cited papers.

SAMD3 is affected by 2,2',5,5'-tetrachlorobiphenyl [PMID 36804509]; 4,4'-sulfonyldiphenol [PMID 30616060]; 8-Br-cAMP [PMID 22079614]; Arsenic [PMID 25304211]; CGP 52608 [PMID 28238834]; aflatoxin B1 [PMID 30157460]; benzo[a]pyrene [PMID 22316170, 27901495, 30453624]; benzo[e]pyrene [PMID 30157460]; bis(2-ethylhexyl) phthalate [PMID 31163220]; bisphenol A [PMID 31601247]; fulvestrant [PMID 31601247]; methapyrilene [PMID 30157460]; nickel atom [PMID 25583101]; trichostatin A [PMID 26705709]; valproic acid [PMID 25979313].
SAMD3 is in a complex with RORA.